A pathway in Danio rerio.

Interactions (the order is not curated; it follows the arrows of the diagram):
1. (wnt3a, wnt10b, wnt2bb, wnt16, wnt2ba, wnt9b, wnt5a, wnt1, LOC561831 (wnt6b), wnt11r, wnt3, wnt7aa, wnt4a, wnt10a, wnt7bb, wnt5b) binds (FZD8, FZD10, fzd2, LOC100333651, FZD9, fzd6, FZD7, fzd3a, fzd5, zgc:194761 (fzd1)) (inhibited by gpc4)
2. (FZD8, FZD10, fzd2, LOC100333651, FZD9, fzd6, FZD7, fzd3a, fzd5, zgc:194761 (fzd1)) leads to prkci:prkca (prkcaa):prkcq:prkcbb:prkd1:prkcz:Prkcc:prkcea:prkcha:PRKCD complex (dashed line)
3. (FZD8, FZD10, fzd2, LOC100333651, FZD9, fzd6, FZD7, fzd3a, fzd5, zgc:194761 (fzd1)) leads to (dvl2, dvl1b, LOC100149082 (dvl3b)) (dashed line)
4. (dvl2, dvl1b, LOC100149082 (dvl3b)) leads to Cytoskeleton (dashed line)
5. (dvl2, dvl1b, LOC100149082 (dvl3b)) leads to racgap1:zgc:153713 complex
6. (dvl2, dvl1b, LOC100149082 (dvl3b)) leads to (ppp2r5eb, ppp2r5c (ppp2r5cb)) (dashed line)
7. (dvl2, dvl1b, LOC100149082 (dvl3b)) leads to FRAT1 (dashed line)
8. (dvl2, dvl1b, LOC100149082 (dvl3b)) inhibits (axin2, axin1)
9. racgap1:zgc:153713 complex leads to (mapk10, mapk9)
10. (mapk10, mapk9) leads to [Apoptosis]
11. (ppp2r5eb, ppp2r5c (ppp2r5cb)) inhibits (axin2, axin1)
12. (axin2, axin1) <-> apc:gsk3b (gsk3ba) complex (inhibited by FRAT1)
13. (lrp6, ldlr (ldlra), lrp5) leads to (dvl2, dvl1b, LOC100149082 (dvl3b)) (dashed line)
14. BIO inhibits apc:gsk3b (gsk3ba) complex
15. TR: Transcriptional Regulation leads to Promotes Differentiation
16. csnk1da leads to (axin2, axin1) (dashed line)
17. map3k7 leads to NLK
18. NLK inhibits Tcf/Lef-1
19. Stabilized beta-catenin leads to Phosphorylated beta-catenin (with apc:gsk3b (gsk3ba) complex)
20. Phosphorylated beta-catenin leads to Ubiquitin Tagged beta-catenin
21. Ubiquitin Tagged beta-catenin leads to [26S Proteasome Degradation]
22. fbxw2:pafah1b1b complex leads to Phosphorylated beta-catenin
23. ctnnb1 leads to Tcf/Lef-1
24. (zgc:136929 (ctbp1), Groucho, CTBP2) inhibits Tcf/Lef-1
25. tp53 inhibits NANOG
26. TCF7:TCF7L2:lef1:TCF7L1 complex inhibits NANOG (this step inhibits ESRRB)
27. FOXD3 leads to NANOG
28. CTNND1 inhibits zbtb33
29. zbtb33 inhibits MMP7:jun:PLAU:foxj1a:MYC:ccnd1:fosl1 (fosl1a):CCND3:LOC100330801 (cd44b):ccnd2a complex
30. zbtb33 leads to wnt11r
31. MMP7:jun:PLAU:foxj1a:MYC:ccnd1:fosl1 (fosl1a):CCND3:LOC100330801 (cd44b):ccnd2a complex leads to Differentiation
32. ESRRB leads to POU5F1 (PMID 18957414)
33. CBP -- lef1
34. CBP leads to sox2:POU5F1 complex
35. sox2:POU5F1 complex -- NANOG
36. sox2:POU5F1 complex leads to NANOG
37. sox2:POU5F1 complex leads to Pluripotency
38. PP2A leads to nkd1
39. PP2A leads to P300
40. P300 -- TCF7L1 (also taking part, side not shown in the drawing: NFYA)
41. P300 leads to MMP7:jun:PLAU:foxj1a:MYC:ccnd1:fosl1 (fosl1a):CCND3:LOC100330801 (cd44b):ccnd2a complex
42. IQ1 inhibits zgc:56064 (ppp2cab):ppp2cb:PPP2R1A:PPM1J:ppp2r2bb:si:ch211-269e2.2 (ppp2r3b):ppp2r1b (ppp2r1bb):ppp2r2d (ppp2r2ab):LOC100335012 (ppp2r2ba):LOC565849 (ppp2r3a):ppp2r4 (ptpa) complex

Genes and proteins (84): apc, ctbp1, dvl2, ctnnb1, wnt3a, jun, fzd10, nfya, prkci, esrrb, wnt10b, wnt2bb, ppp2cab, ppp2cb, tcf7, tcf7l2, prkcaa, lef1, sox2, zbtb33, racgap1, mapk10, fzd2, wnt16, wnt2ba, wnt9b, wnt5a, foxj1a, gpc4, prkcq, fbxw2, ppm1j, wnt1, prkcbb, prkd1, foxd3, wnt6b, dvl1b, pafah1b1b, wnt11, tp53, ccnd1, wnt3, ppp2r2bb, mapk9, ppp2r3b, wnt7aa, ppp2r1bb, ppp2r5eb, prkcz, lrp6, LOC100333651, dvl3b, fosl1a, axin2, zgc:153713, fzd6, nkd1, nkd2b, axin1, nanog, ppp2r5cb, gsk3ba, wnt4, ppp2r2ab, csnk1da, ppp2r2ba, fzd3a, ctnnd1, wnt10a, ldlra, map3k7, prkcea, fzd5, ccnd3, ppp2r3a, prkcha, cd44b, wnt7bb, wnt5b, fzd1, ptpa, lrp5, ccnd2a

Pathway name: Wnt signaling pathway and pluripotency
Organism: Danio rerio. WikiPathways WP1344.
This pathway was inferred from Homo sapiens pathway WP399(r45007)] with a 72% conversion rate.
Classified as: pluripotent stem cell; Wnt signaling pathway

This pathway was adapted from several resources and is designed to provide a theoretical frame-work for examining Wnt signaling and interacting components in the context of embryonic stem-cell pluripotency and self-renewal. 
A central organizing theme of this pathway are known drug targets which promote self-renewal or pluripotency (BIO and IQ-1) 
and implicated upstream regulators of the core pluripotency transcriptional components (e.g. Nanog).  It should be noted 
that it is unclear whether all the depicted components participate in this pathway in human embryonic stem cells. 
Interactions and object/gene groups for the pathway exist for the majority of components.

Linked pathways: 26S Proteasome Degradation; Apoptosis
Diagram labels: Protein Kinase C; WntLigands; Recruitment to Unknown Ubiquitin Conjugating Enzyme; Nucleus
Notes on components:
- wnt11r: Non-canonical Wnt signaling enhances differentiation of human circulating progenitor cells to cardiomyogenic cells. PMID: 15701629
Literature for components:
- foxj1a: PMID 26432885
- gpc4: PMID 25968312
References:
- Kegg version of this pathway http://www.genome.jp/kegg/pathway/hsa/hsa04310.html. URL http://www.genome.jp/kegg/pathway/hsa/hsa04310.html
- Sato N et al. (2006) Manipulation of self-renewal in human embryonic stem cells through a novel pharmacological GSK-3 inhibitor. Methods Mol Biol. PMID 16881513
- Pereira L et al. (2006) Repression of Nanog gene transcription by Tcf3 limits embryonic stem cell self-renewal. Mol Cell Biol. PMID 16894029
- Zhu P et al. (2015) Both ciliary and non-ciliary functions of Foxj1a confer Wnt/β-catenin signaling in zebrafish left-right patterning. Biol Open. PMID 26432885
- Strate I et al. (2015) Glypican4 promotes cardiac specification and differentiation by attenuating canonical Wnt and Bmp signaling. Development. PMID 25968312
- Zhang X et al. (2008) Esrrb activates Oct4 transcription and sustains self-renewal and pluripotency in embryonic stem cells. J Biol Chem. PMID 18957414
- Miyabayashi T et al. (2007) Wnt/beta-catenin/CBP signaling maintains long-term murine embryonic stem cell pluripotency. Proc Natl Acad Sci U S A. PMID 17372190
- Yi F et al. (2008) Tcf3 functions as a steady-state limiter of transcriptional programs of mouse embryonic stem cell self-renewal. Stem Cells. PMID 18483421